# GLP2R-RAMP3 complex

Organism: Homo sapiens
Source: CORUM
Cell line: COS-7 cells; HEK293A cells
Purification: bioluminescence resonance energy transfer; immunostaining
Reference: PMID 35256936

Receptor activity-modulating proteins (RAMPs) are accessory molecules that form complexes with specific G protein-coupled receptors (GPCRs) and modulate their functions. RAMPs modulate both G protein dependent and independent signal transduction among the glucagon receptor family members in a receptor-specific manner (PMID: 35256936).

Subunits (2):
- GLP2R (glucagon like peptide 2 receptor): Glucagon-like peptide 2 receptor
- RAMP3 (receptor activity modifying protein 3): Receptor activity-modifying protein 3

Functions: G-protein alpha-subunit binding; G protein-coupled receptor signaling pathway; cAMP-mediated signaling; arrestin family protein binding
